Pathway figure: Kahweol Induces Apoptosis in Hepatocellular Carcinoma Cells by Inhibiting the Src/mTOR/STAT3 Signaling Pathway
Paper: Kahweol Induces Apoptosis in Hepatocellular Carcinoma Cells by Inhibiting the Src/mTOR/STAT3 Signaling Pathway. Hye-Young Seo, et al. Int J Mol Sci. 2021 Oct;22(19):10509. PMC8508869, F1
Possible Homo sapiens genes, matched automatically to the figure's text: MTOR, SRC, STAT3

Caption: Anti-proliferative and apoptosis properties of kahweol in HCC cells. Kahweol inhibited phosphorylation of Src, mTOR, and STAT3 in HCC cells. Phosphoinositide 3-kinases (PI3K), Mammalian target of rapamycin (mTOR), 70-kDa ribosomal protein S6 kinase (p70S6K), eukaryotic translation initiation factor 4E binding protein (4EBP), Signal transducer and activator of transcription 3 (STAT3).
